# (4aS,10bR)-Noroxomaritidine <=> Maritinamine
KEGG reaction R11758

Equation
(4aS,10bR)-Noroxomaritidine <=> Maritinamine

Compounds
(4aS,10bR)-Noroxomaritidine (C21405)
Maritinamine (C21639, C16H21NO3)

Pathways
Isoquinoline alkaloid biosynthesis (map00950)

Comment
unclear reaction

Cross-references
RHEA: 63199
